A KEGG ortholog group

[Diseases]
Hydrolethalus syndrome (H01265)

[Functional classification]
KEGG Orthology (KO) > Brite Hierarchies > Protein families: genetic information processing > Chromosome and associated proteins
Chromosome and associated proteins > Eukaryotic type > Centrosome formation proteins > Centriole proteins

This ortholog is hydrolethalus syndrome protein 1.
KEGG ortholog K16472
Symbol: HYLS1

[Genes in model organisms]
Homo sapiens (human): HYLS1
Mus musculus (house mouse): Hyls1
Caenorhabditis elegans (nematode): hyls-1
Rattus norvegicus (rat): Hyls1
Danio rerio (zebrafish): hyls1

[References]
Dammermann A et al. The hydrolethalus syndrome protein HYLS-1 links core centriole structure to cilia formation. Genes Dev 23:2046-59 (2009) PMID:19656802
